Ttbk2 (MGI:MGI:2155779)
Organism: Mus musculus
Type: Gene Ontology causal activity model

Annotated activities:
- Ttbk2 acts causally upstream of or within embryonic digit morphogenesis (occurs in embryo) [PMID 23141541]
- Ttbk2 acts causally upstream of or within positive regulation of non-motile cilium assembly (occurs in fibroblast) [PMID 23141541]
- Ttbk2 acts causally upstream of or within regulation of smoothened signaling pathway (occurs in embryo) [PMID 23141541]
- Ttbk2 acts causally upstream of or within neural tube development (occurs in embryo) [PMID 23141541]
- Ttbk2 acts causally upstream of or within peptidyl-serine phosphorylation [PMID 11257498]
- Ttbk2 acts causally upstream of or within negative regulation of protein localization (occurs in fibroblast) [PMID 23141541]
- Ttbk2 acts causally upstream of or within embryonic brain development (occurs in embryo) [PMID 21548880]
- Ttbk2 acts causally upstream of or within forebrain development (occurs in embryo) [PMID 23141541]
- Ttbk2 has protein serine/threonine kinase activity; occurs in brain [PMID 21548880]
- Ttbk2 has protein serine/threonine kinase activity; occurs in fibroblast [PMID 21548880, PMID 23141541]
- Ttbk2 has protein serine/threonine kinase activity; occurs in testis [PMID 21548880]
- Ttbk2 has protein serine/threonine kinase activity [PMID 11257498]
Other statements:
- Ttbk2 (located in centriole (part of fibroblast)) [PMID 23141541]
- Ttbk2 (located in centriole) [PMID 24469809]
- Ttbk2 (located in ciliary transition zone (part of ciliated cell)) [PMID 23141541]
- Ttbk2 (located in ciliary transition zone (part of fibroblast)) [PMID 23141541]